Pathway figure: Propionimicrobium lymphophilum encodes a pathway for androgen formation from glucocorticoid precursors
Paper: Characterization of an NADPH-dependent 17β-hydroxysteroid dehydrogenase from a urinary tract bacterial isolate. Briawna Binion, et al. J Steroid Biochem Mol Biol. 2026 Jun;260(NA). PMC13245245, F1

Caption: Propionimicrobium lymphophilum encodes a pathway for androgen formation from glucocorticoid precursors. A. Propionimicrobium lymphophilum strain API-1 isolated from human prostatectomy tissue. B. Proposed testosterone biosynthesis pathway in P. lymphophilum. DesAB catalyzes the conversion of 11-deoxycortisol to androstenedione. Recombinant DesG (rDesG), a 17β-hydroxysteroid dehydrogenase (17β-HSDH), catalyzes the NADPH-dependent reduction of androstenedione to testosterone. C. SEM image of P. lymphophilum
